Relations of Homo sapiens PUS3 in HumanCyc, through Pathway Commons
Pathway Commons derived these pairs by rule from the database's reactions. Any PMIDs belong to those reactions, and may not test the pair.

PUS3 catalyses a step that follows the step catalysed by ADPRM; NUDT5; NUDT9; RBKS; TRPM2; TYMP [PMID 7284378]; UCKL1; UPP1 [PMID 9850074]; UPP2 [PMID 12849978].
PUS3 controls consumption of D-ribofuranose 5-phosphate(2-); uracil.
PUS3 controls production of pseudouridine 5'-phosphate(2-).